HFE: pathway-derived functional interactions
Reactome functional interaction network. Organism: Homo sapiens.

HFE is acted on by [expression control] ATF2.
HFE is functionally linked, without direction, to [same complex, shared input] TFRC.